HCLS1: innate immunity interactions
Curated in InnateDB. Organism: Homo sapiens.

- HCLS1 interacts with LYN (physical association). affinity chromatography technology, PMID 7682714